Malonyl-CoA biosynthesis in Azoarcus olearius

Class: Lipid metabolism

Sub-pathway: malonyl-CoA from acetyl-CoA
Step 1 of 1: Acetyl-coenzyme A carboxylase carboxyl transferase subunit alpha, gene accA (azo0915), UniProt A1K3X7, EC 2.1.3.15
  N(6)-carboxybiotinyl-L-lysyl-[protein] + acetyl-CoA = N(6)-biotinyl-L-lysyl-[protein] + malonyl-CoA [RHEA:54728]
  Location: Cytoplasm
  Evidence for the pathway: by sequence model
